# PRR11
Organism: Homo sapiens
Identifier: Q96HE9
Protein name: Proline-rich protein 11

Regulation collected from pathway and interaction resources:
1. E2F4 (Transcription factor E2F4) induces transcription of PRR11 [DoRothEA-A, HTRI, HTRIdb, PAZAR, ReMap, DoRothEA confidence A; PMID 11799066]
2. ESR1 (Estrogen receptor) regulates transcription of PRR11 [HTRIdb; PMID 18414489]
3. FOXP3 (Forkhead box protein P3) regulates transcription of PRR11 [HTRIdb; PMID 20554955]

Intercellular roles and location: intracellular